MBD2 in autoimmune diseases
The role of MBD2 in immune cell development, function, and autoimmune diseases. Yunfei Zhang, et al. Cell Death Discov. 2025;11(NA). PMC12177077, F5

Systemic lupus erythematosus (SLE): Elevated MBD2 induces hypomethylation in CD4+T‑cells, activates STAT1‑driven Th1 polarization with increased IFN‑γ and TNF‑α production, and amplifies inflammation via a positive feedback loop; Sjögren’s syndrome (SS): Global DNA hypomethylation promotes aberrant B‑cell activation and salivary‑gland infiltration, leading to epithelial–immune interactions, anti‑SSA/SSB antibody production, glandular damage, and xerostomia; Type 1 diabetes (T1D): High‑fat diet–induced hypomethylation of metabolic genes upregulates MBD2, enhances STAT1‑mediated Th1 polarization (IFN‑γ, TNF‑α), and directly damages pancreatic β‑cells; MBD2 deficiency causes uncontrolled STAT1 activity and disease exacerbation; Ulcerative colitis (UC): Inflammation‑triggered NF‑κB nuclear translocation upregulates DNMT1 and MBD2, resulting in hypermethylation of WNT‑pathway tumor suppressors such as APC, establishing a TNF‑α/NF‑κB vicious cycle and persistent mucosal injury; Idiopathic pulmonary fibrosis (IPF): TGF‑β1 activates MBD2, represses Erdr1, and induces fibroblast‑to‑myofibroblast transdifferentiation, while inhibiting M2 macrophage polarization to create a pro‑fibrotic microenvironment; Psoriasis: In contrast to other diseases, global DNA hypermethylation coincides with reduced MBD2 expression, the mechanism remains unclear; Systemic sclerosis (SSc): MBD3 competes with MBD2 for the NuRD complex to regulate epigenetic balance. The mechanism is not clear. All figures were created on the Biorender (https://www.biorender.com/)

Text mining of the figure suggests these Homo sapiens genes: MBD2, STAT1, DNMT1, IFI35, MBD3
